Paper: PMC9224487
Pathway figure: Derangements and Reversibility of Energy Metabolism in Failing Hearts Resulting from Volume Overload: Transcriptomics and Metabolomics Analyses
